A KEGG ortholog group

## Pathways
Dopaminergic synapse (map04728)

## Functional classification
KEGG Orthology (KO) > Brite Hierarchies > Protein families: genetic information processing > Membrane trafficking
Membrane trafficking > Endocytosis > Clathrin-mediated endocytosis > Others
Membrane trafficking > Endosome - Lysosome transport > Rab GTPases and associated proteins > Rab associated proteins
Membrane trafficking > Endosome - Golgi transport > Others > Others

The ortholog described above: neuron-specific vesicular protein calcyon
KEGG ortholog K15493
Symbol: CALY

## Genes in model organisms
Homo sapiens (human): CALY
Mus musculus (house mouse): Caly
Rattus norvegicus (rat): Caly

## Cross-references
GO: 0032051 0050780

## References
Lezcano N et al. Dual signaling regulated by calcyon, a D1 dopamine receptor interacting protein. Science 287:1660-4 (2000) doi:10.1126/science.287.5458.1660
Bergson C et al. Dopamine receptor-interacting proteins: the Ca(2+) connection in dopamine signaling. Trends Pharmacol Sci 24:486-92 (2003) doi:10.1016/S0165-6147(03)00232-3
Xiao J et al. Calcyon, a novel partner of clathrin light chain, stimulates clathrin-mediated endocytosis. J Biol Chem 281:15182-93 (2006) doi:10.1074/jbc.M600265200
